Pathway: S-adenosyl-L-methionine biosynthesis
Organism: Corynebacterium diphtheriae (strain ATCC 700971 / NCTC 13129 / Biotype gravis)

Class: Amino-acid biosynthesis

Sub-pathway: S-adenosyl-L-methionine from L-methionine
Step 1 of 1: S-adenosylmethionine synthase, gene metK (DIP1325), UniProt P61945, EC 2.5.1.6
  L-methionine + ATP + H2O = S-adenosyl-L-methionine + phosphate + diphosphate [RHEA:21080]
  Cofactors: Mg(2+), K(+)
  Location: Cytoplasm
  Function: Catalyzes the formation of S-adenosylmethionine (AdoMet) from methionine and ATP. The overall synthetic reaction is composed of two sequential steps, AdoMet formation and the subsequent tripolyphosphate hydrolysis which occurs prior to release of AdoMet from the enzyme.
  Evidence for the pathway: by sequence model
